JAK/STAT pathway and the establishment of dorsoventral polarity in the eye disc
Polarity determination in the Drosophila eye: a novel role for Unpaired and JAK/STAT signaling. Martin P. Zeidler, et al. Genes Dev. 1999 May 15;13(10):1342-1353. PMC316719, F1

The JAK/STAT pathway and the establishment of dorsoventral polarity in the eye disc. Anterior is to the left and dorsal up, here and in all subsequent figures. (A) The transduction of extracellular signals from the cell membrane to the nucleus by the JAK/STAT signaling pathway. (B) A schematized representation of ommatidial development and rotation. The movement of the morphogenetic furrow (MF) from posterior to anterior across the disc leads to the determination of successive rows of increasingly mature ommatidial clusters (red). Shortly before determination of the R7 photoreceptor (yellow), dorsal and ventral clusters rotate in opposite directions to generate the equator (blue line). (C) Ommatidial clusters at the equator in the third instar eye disc. All photoreceptor nuclei are marked by anti-Elav (red) and the R7 nucleus is also marked by expression of Prospero (green, yellow when overlaid). (D) Schematic representation of C showing the position of the equator (blue line) through this region and the green dorsal arrows and red ventral arrows used to indicate ommatidial polarity. (E) Adult eye section at the equator showing the stereotypical trapezoidal arrangement of rhabdomeres in each adult ommatidial cluster. Each ommatidium is surrounded by a hexagonal array of pigment granules. (F) Schematic representation of E showing position of the equator (blue line) through this region and the green dorsal arrows and red ventral arrows used to indicate ommatidial polarity.

Text mining of the figure suggests these Homo sapiens genes: JAK3, STAT5B, STAT6, POLE, TYK2, JAK1, STAT1, JAK2, STAT2, STAT4, STAT5A, STAT3
